Relations of Homo sapiens ARMCX1 in Comparative Toxicogenomics Database, through Pathway Commons
Gene-to-gene relations here were derived automatically, often by joining two papers through a shared chemical. They need not mean that one gene acts on the other.

ARMCX1 has its expression controlled by INS [PMID 28628672]; NOG [PMID 27188386]; PIK3CA [PMID 20453058]; TP53 [PMID 15016801].
ARMCX1 is affected by 17beta-estradiol [PMID 31614463]; 3-isobutyl-1-methyl-7H-xanthine [PMID 28628672]; 5-fluorouracil; N(alpha)-methyl-L-tryptophan [PMID 31054353]; aflatoxin B1 [PMID 20106945]; aristolochic acid A [PMID 33212167]; arsenite(3-) [PMID 23974009]; benzo[a]pyrene [PMID 27901495]; bisphenol A [PMID 28628672, 29275510]; butanal [PMID 26079696]; copper(II) sulfate [PMID 19549813]; cyclosporin A [PMID 20106945, 27989131]; dexamethasone [PMID 28628672]; dorsomorphin [PMID 27188386]; ethanol [PMID 29432896]; indometacin [PMID 24737281, 28628672]; nickel sulfate [PMID 22714537]; niclosamide [PMID 36318118]; paracetamol [PMID 21420995]; phenylmercury acetate [PMID 26272509, 27188386]; quartz [PMID 27917503]; silicon dioxide [PMID 25351596, 25895662, 27917503]; sodium arsenite [PMID 28589171, 28595984, 34032870]; sunitinib [PMID 31533062]; temozolomide [PMID 31758290].
ARMCX1 is affected by thapsigargin [PMID 22378314]; tunicamycin [PMID 22378314]; valproic acid [PMID 23179753, 25192806, 25979313, 29154799].